Organism: Homo sapiens
Source: HPA subcellular, location

Members (325):
- ABCA7, ABCC1, ABCC5, ABI1, ACOT13, ADAM22, AFDN, AGER, AMOT, AMOTL1, AMOTL2, ANKRA2, AOPEP, APOC3, AQP4, ARHGAP21, ARHGAP28, ARHGAP9, ARPC1A, ARPC5, ARVCF, ASGR1, ATP23, BRK1, BRSK1, C11orf52, CACNA1I, CALCR, CAMK2A, CAMK2B, CAMK2D, CAMK2G, CCDC107, CCDC144A, CCDC170, CCDC63, CCDC66, CCDC85C, CCDC88C, CD34, CDC14B, CDC42SE1, CDH1, CDH10, CDH17, CDH2, CDH3, CDH6, CDK5, CDK5RAP2
- CEP68, CERCAM, CFAP418, CFB, CGN, CGNL1, CHCHD7, CHRNB4, CLCA2, CLDN11, CLDN18, CLDN2, CLDN23, CLDN3, CLDN7, CLDN9, CMTR2, COBL, COBLL1, COLEC12, COLQ, CRB3, CTNNA1, CTNNB1, CTNND2, CTXN1, CXADR, CYBC1, CYP20A1, DCAF13, DCP2, DDB2, DHRS7B, DLG5, DNAJC18, DOC2A, DONSON, DPEP1, DPH1, DPPA5, DSC3, DSG2, DSP, DTNA, EDA2R, EFCAB11, EGFR, ELFN1, ELMO3, ELOC
- EPB41, EPB41L2, EPB41L3, EPHA2, ERBIN, ESAM, ESCO2, F11R, FAAP20, FAM13A, FAM209A, FAM222A, FAT3, FBLIM1, FBLN7, FGFR2, FIBCD1, FLRT3, FLVCR1, FOXA2, FRS2, FZD2, GALNT12, GAS2L1, GID8, GIPC1, GJA1, GJB3, GJB4, GJB6, GNPAT, GPR142, GPR143, GPR37L1, HCAR2, HCAR3, HLA-DPB1, HOXC5, HOXD4, HYCC2, IFITM2, IGSF11, IGSF23, IGSF9B, IL13RA2, IP6K2, IQGAP1, IREB2, IRF2, ITGA9
- ITGB4, ITGB6, JCAD, JUP, KCNK13, LDLRAD3, LMCD1, LMTK3, LNX1, LRP2, LRRC9, LSR, LYSET, MACF1, MAGI1, MAGI3, MAP2K4, MAPK15, MARCKS, MARVELD2, MATCAP2, MCMBP, MEF2B, MEIOC, MEPCE, METTL9, MFAP3L, MICALL1, MIGA2, MLKL, MLST8, MOAP1, MPP7, MPZL2, MRPL46, MRPS18B, MTFR1L, MTHFR, MUC3A, MVD, NAMPT, NCAPH2, NECTIN3, NEU1, NHS, NHSL2, NHSL3, NLGN3, NLK, NPNT
- NR2C1, NUDT9, NUMB, OCLN, PAK4, PAK6, PALS1, PARD3, PARD3B, PARD6A, PARD6B, PATJ, PCDH1, PCDH7, PCDHA11, PDGFRA, PDLIM1, PDPN, PEAR1, PGCKA1, PGLYRP2, PGS1, PKP2, PKP3, PKP4, PLEKHA6, PLEKHA7, PLEKHG4, PLEKHG6, PMFBP1, POPDC1, PROM2, PRR15, PSEN1, PTPRB, PTPRJ, PTPRK, PTPRR, PVALB, PYM1, RAB23, RAB26, RAB3B, RAD51C, RASA4, RASA4B, RASAL1, RASSF4, RGS19, RPUSD1
- RRP7A, RSC1A1, S100A14, SAMD4A, SAPCD1, SCAMP1, SCHIP1, SCN8A, SCRIB, SEMA4B, SHKBP1, SHROOM2, SLC12A4, SLC16A1, SLC16A10, SLC16A9, SLC23A3, SLC26A9, SLC2A11, SLC2A12, SLC38A6, SLC44A2, SLC5A7, SLC6A6, SLC7A2, SLC9A2, SLC9B2, SLCO4A1, SLIT3, SMAGP, SMPD2, SNRK, SNX7, SORBS3, SPTLC2, SRC, SRCIN1, TBC1D24, TCAF1, TCAF2, TEDC2, TENM3, TERB1, TES, TIAM1, TJP1, TJP2, TJP3, TM4SF5, TMEM141
- TMEM164, TMEM183A, TMEM186, TMEM222, TNK1, TP53BP2, TP73, TPD52L1, TRIM38, TRMT6, TRO, TSPAN6, TSSK4, UBALD1, VASP, VCAM1, VPS13B, VPS36, VTCN1, WDR1, ZNF236, ZNF469, ZNF497, ZNF536, ZNF688

Category: Cell Junctions